# (Gal)6 (GlcNAc)5 (Man)3
KEGG glycan G03830

Properties
* Mass: 2493.3
* Composition: (Gal)6 (GlcNAc)5 (Man)3

Cross-references
* CCSD
* GlyTouCan: G43685DC
* JCGGDB: JCGG-STR010491
